Organism: Homo sapiens
Source: miRTarBase
Content: experimentally tested microRNA to target interactions; genes are those of the organism named

Repressed targets with strong evidence (1):
- LMBR1 (limb development membrane protein 1): Luciferase reporter assay, Western blotting, qRT-PCR (site AATTGCACTCTGTGTCAACCATC); PMID 35562763

Weak evidence from HITS-CLIP, PMID 19536157 (5):
ABCF2 FAM20B SOBP TMEM67 TSPAN1

Weak evidence from HITS-CLIP, PMID 23313552 (6):
- OLA1 (Obg like ATPase 1)
- SPIN4 (spindlin family member 4)
- TMEM248 (transmembrane protein 248)
- TPGS2 (tubulin polyglutamylase complex subunit 2)
- ZNF208 (zinc finger protein 208)
- ZNF83 (zinc finger protein 83)

Weak evidence from HITS-CLIP, PMID 23824327 (6):
SRGAP2, HOOK1, RAB3IP, XRCC5, UBE4B, ZDHHC22

Weak evidence from PAR-CLIP, PMID 20371350 (14):
PEDS1, PEDS1-UBE2V1, PPP2CA, RFX1, RNF11, SESN3, SETD5, UBE2V1, ZNF117, ZNF195, ZNF268, ZNF415, ZNF655, ZNF846

Weak evidence from PAR-CLIP, PMID 21572407 (6):
- FOXA1 (forkhead box A1)
- MORC3 (MORC family CW-type zinc finger 3)
- PIGW (phosphatidylinositol glycan anchor biosynthesis class W)
- STAMBP (STAM binding protein)
- VKORC1L1 (vitamin K epoxide reductase complex subunit 1L1)
- ZNF850 (zinc finger protein 850)

Weak evidence from PAR-CLIP, PMID 22012620 (5):
ACTR2, ERCC8, MYO10, UBE2D4, WSB2

Weak evidence from PAR-CLIP, PMID 23446348 (7):
- DCTN4 (dynactin subunit 4)
- KCNJ6 (potassium inwardly rectifying channel subfamily J member 6)
- PPIL1 (peptidylprolyl isomerase like 1)
- RPL41 (ribosomal protein L41)
- SON (SON DNA and RNA binding protein)
- STRN (striatin)
- ZNF512B (zinc finger protein 512B)

Weak evidence from PAR-CLIP, PMID 23592263 (10):
CACNA2D3 CCND1 CREBRF ELL2 KLF3 LPP POLR3E PTP4A1 TET3 USP6NL

Weak evidence from PAR-CLIP, PMID 24398324 (1):
GNG12

Weak evidence from PAR-CLIP, PMID 26701625 (1):
- TMEM263 (transmembrane protein 263)

Weak evidence from PAR-CLIP, PMID 27292025 (2):
H2BC12 E2F5

microRNA: hsa-miR-758-5p
